Upf1: innate immunity interactions
Curated in InnateDB. Organism: Mus musculus.

Eed interacts with Upf1 (physical association). coimmunoprecipitation, stem cell, embryo, PMID 24457600; affinity chromatography technology, PMID 24457600